The Plasma Membrane Repair (PMR) Family (TC 8.A.210)
====================================================

Transporter Classification Database family. Class 8: Accessory Factors Involved in Transport; subclass 8.A: Auxiliary transport proteins. 4 transport systems.

8.A.210.1.1  Copine1 (CPNE1 or CPN1) plasma membrane repair protein of 537 aas and possibly as many as 3 TMSs, one at the N-terminus, one at ~ residue 100, and one at ~ residue 450 (Alves et al. 2022).
Example: Copine1 of Homo sapiens
Protein: CPNE1 (Q99829) - Copine-1 - Homo sapiens (Human) - Nucleus

8.A.210.1.2  Copine-3 (CPNE3 or CPN3) of 537 aas and possibly 3 TMSs at the N-terminus as well as residues 280 and 450. It plays a role in plasma membrane repair following CDC toxin cytotoxicity (Alves et al. 2022).
Example: Copine-3 of Homo sapiens
Protein: CPNE3 (O75131) - Copine-3 - Homo sapiens (Human) - Nucleus

8.A.210.1.3  E3 ubiquitin-protein ligase RGLG3-like isoform X1 of 439 aas and possibly 2 TMSs, one N-terminal and one at about residie 270.
Example: Ligase of Hibiscus syriacus
Protein: XP_039004115 - XP_039004115.1 E3 ubiquitin-protein ligase RGLG3-like isoform X1 - Hibiscus syriacus

8.A.210.1.4  Uncharacterized protein of 368 aas.
Example: UP of Aphanomyces invadans
Protein: RHY26985.1 - hypothetical protein DYB32_010328 - Aphanomyces invadans